# Motixafortide acetate (USAN)
KEGG drug D12282
Also called: Aphexda (TN)

[Properties]
- Formula: C97H144FN33O19S2. (C2H4O2)x
- Type: Modified peptide

[Efficacy]
- Antineoplastic

[Diseases]
- Multiple myeloma

[Targets]
- CXCR4 (CD184)

[Pathways of the targets]
- Cytokine-cytokine receptor interaction (hsa04060)
- Chemokine signaling pathway (hsa04062)
- Pathways in cancer (hsa05200)

[Classification]
- Anatomical Therapeutic Chemical (ATC) classification > L ANTINEOPLASTIC AND IMMUNOMODULATING AGENTS > L03 IMMUNOSTIMULANTS > L03A IMMUNOSTIMULANTS > L03AX Other immunostimulants > L03AX23 Motixafortide
- USP drug classification > Blood Products and Modifiers > Blood Products and Modifiers, Other > Motixafortide
- Target-based classification of drugs > Signaling molecules and receptors > Cytokine receptors > Chemokine receptors > CXCR4 (CD184)
- New drug approvals in the USA [br08319.html] > New molecular entities and new therapeutic biological products
- New drug approvals in the USA, Europe and Japan [br08328.html] > Approval dates by FDA, EMA and PMDA

[Comment]
- Indicated in combination with filgrastim to mobilize hematopoietic stem cells to the peripheral blood for collection and subsequent autologous transplantation in patients with multiple myeloma.
- ATC code: L03AX23
- Chemical structure group: DG03214
- Product (DG03214): D12282<US>

[Cross-references]
- CAS: 2639893-42-6
- PubChem: 497620695
- ChEBI: 229224
